OptFlux repository model iLC915: Propanoate metabolism
Organism: Komagataella phaffii GS115
4 reactions and 2 genes.

- 2-Methylcitrate_C7H10O7 => (Z)-But-2-ene-1,2,3-tricarboxylate_C7H8O6 + H2O_H2O in the mitochondria. 2-Hydroxybutane-1,2,3-tricarboxylate hydro-lyase, encoded by PAS_chr3_0510.
- (2S,3R)-3-Hydroxybutane-1,2,3-tricarboxylate_C7H10O7 <=> (Z)-But-2-ene-1,2,3-tricarboxylate_C7H8O6 + H2O_H2O in the mitochondria. (2S,3R)-3-Hydroxybutane-1,2,3-tricarboxylate hydro-lyase, no gene assigned.
- CoA_C21H36N7O16P3S + 2-Methylcitrate_C7H10O7 <=> H2O_H2O + Propanoyl-CoA_C24H40N7O17P3S + Oxaloacetate_C4H4O5 in the mitochondria. propanoyl-CoA:oxaloacetate C-propanoyltransferase, encoded by PAS_chr1-1_0475.
- (2S,3R)-3-Hydroxybutane-1,2,3-tricarboxylate_C7H10O7 <=> Succinate_C4H6O4 + Pyruvate_C3H4O3 in the mitochondria. (2S,3R)-3-hydroxybutane-1,2,3-tricarboxylate pyruvate-lyase, no gene assigned.